Network: PRNP-PI3K-NOX2 signaling pathway
KEGG network element N01204, Homo sapiens
Type: Reference

Definition:
PRNP -> CAV -> FYN -> PI3K -> PRKCD -> NOX2 -> ERK -> CREB => EGR1

Steps:
Step 1: PRNP activates CAV (CAV1, CAV2, CAV3).
Step 2: CAV activates FYN.
Step 3: FYN activates PI3K (PIK3CA, PIK3CB, PIK3CD).
Step 4: PI3K activates PRKCD.
Step 5: PRKCD activates NOX2 ((CYBB+CYBA+NCF4+NCF1+NCF2+(RAC1, RAC2)).
Step 6: NOX2 activates ERK (MAPK1, MAPK3).
Step 7: ERK activates CREB (CREB3, CREB1, ATF2, ATF6B, CREB3L4, ATF4, CREB3L2, CREB3L3, CREB3L1, CREB5).
Step 8: CREB induces expression of EGR1.

Genes:
  PRNP; prion protein (GeneID 5621)
  CAV1; caveolin 1 (GeneID 857)
  CAV2; caveolin 2 (GeneID 858)
  CAV3; caveolin 3 (GeneID 859)
  FYN; FYN proto-oncogene, Src family tyrosine kinase (GeneID 2534)
  PIK3CA; phosphatidylinositol-4,5-bisphosphate 3-kinase catalytic subunit alpha (GeneID 5290)
  PIK3CB; phosphatidylinositol-4,5-bisphosphate 3-kinase catalytic subunit beta (GeneID 5291)
  PIK3CD; phosphatidylinositol-4,5-bisphosphate 3-kinase catalytic subunit delta (GeneID 5293)
  PRKCD; protein kinase C delta (GeneID 5580)
  CYBB; cytochrome b-245 beta chain (GeneID 1536)
  CYBA; cytochrome b-245 alpha chain (GeneID 1535)
  NCF4; neutrophil cytosolic factor 4 (GeneID 4689)
  NCF1; neutrophil cytosolic factor 1 (GeneID 653361)
  NCF2; neutrophil cytosolic factor 2 (GeneID 4688)
  RAC1; Rac family small GTPase 1 (GeneID 5879)
  RAC2; Rac family small GTPase 2 (GeneID 5880)
  MAPK1; mitogen-activated protein kinase 1 (GeneID 5594)
  MAPK3; mitogen-activated protein kinase 3 (GeneID 5595)
  CREB3; cAMP responsive element binding protein 3 (GeneID 10488)
  CREB1; cAMP responsive element binding protein 1 (GeneID 1385)
  ATF2; activating transcription factor 2 (GeneID 1386)
  ATF6B; activating transcription factor 6 beta (GeneID 1388)
  CREB3L4; cAMP responsive element binding protein 3 like 4 (GeneID 148327)
  ATF4; activating transcription factor 4 (GeneID 468)
  CREB3L2; cAMP responsive element binding protein 3 like 2 (GeneID 64764)
  CREB3L3; cAMP responsive element binding protein 3 like 3 (GeneID 84699)
  CREB3L1; cAMP responsive element binding protein 3 like 1 (GeneID 90993)
  CREB5; cAMP responsive element binding protein 5 (GeneID 9586)
  EGR1; early growth response 1 (GeneID 1958)

Network maps:
  PI3K signaling (nt06415)
  Prion disease (nt06465)

References:
  Mouillet-Richard S et al. Cellular prion protein signaling in serotonergic neuronal cells. Ann N Y Acad Sci 1096:106-19 (2007) doi:10.1196/annals.1397.076
  Schneider B et al. NADPH oxidase and extracellular regulated kinases 1/2 are targets of prion protein signaling in neuronal and nonneuronal cells. Proc Natl Acad Sci U S A 100:13326-31 (2003) doi:10.1073/pnas.2235648100
  Schneider B et al. Understanding the neurospecificity of Prion protein signaling. Front Biosci (Landmark Ed) 16:169-86 (2011) doi:10.2741/3682
